Relations of Homo sapiens AKT1 in INOH, through Pathway Commons
These relations were computed from reaction records, so a cited paper may support only one of the underlying steps. Where INOH names a whole class, such as kinases, every member is listed, tested or not.

AKT1 changes the state of FOXO1 [PMID 10102273, 10358075, 10358076, 11030146, 11237865, 11311120 and 96 more]; FOXO3 [PMID 10102273, 10358075, 10910908, 10995739, 11154281, 11875118 and 90 more]; FOXO4 [PMID 10102273, 10217147, 10358075, 11313479, 11896584, 12857750 and 26 more]; FOXO6 [PMID 10102273, 10358075, 12857750, 15005655, 15987244, 16272144 and 5 more]; GSK3B [PMID 7980435, 8524413, 8985174, 9478990, 9582355, 9712142 and 361 more]; TSC2 [PMID 12150915, 12172553, 12271141, 12438239, 12582162, 12820960 and 71 more].
AKT1 controls phosphorylation of FOXO1 [PMID 10102273, 10358075, 10358076, 11030146, 11237865, 11311120 and 94 more]; FOXO3 [PMID 10102273, 10358075, 10910908, 10995739, 11154281, 11875118 and 88 more]; FOXO4 [PMID 10102273, 10217147, 10358075, 11313479, 11896584, 12857750 and 25 more]; FOXO6 [PMID 10102273, 10358075, 12857750, 15005655, 15987244, 16272144 and 5 more]; GSK3B [PMID 7980435, 8524413, 8985174, 9478990, 9582355, 9712142 and 357 more]; TSC2 [PMID 12150915, 12172553, 12271141, 12438239, 12582162, 12820960 and 71 more].
AKT1 has its phosphorylation controlled by ACVR1 [PMID 15996891, 16303314]; ACVR1B [PMID 15996891, 16303314]; ACVR2A [PMID 15996891, 16303314]; ACVR2B [PMID 15996891, 16303314]; ACVRL1 [PMID 15996891, 16303314]; ALK [PMID 15996891, 16303314]; AMHR2 [PMID 15996891, 16303314]; ARAF [PMID 15996891, 16303314]; BMPR1A [PMID 15996891, 16303314]; BMPR1B [PMID 15996891, 16303314]; BMPR2 [PMID 15996891, 16303314]; BRAF [PMID 15996891, 16303314]; BTK [PMID 15996891, 16303314]; CAMK2A [PMID 15996891, 16303314]; CAMK2B [PMID 15996891, 16303314]; CAMK2D [PMID 15996891, 16303314]; CAMK2G [PMID 15996891, 16303314]; CCNH [PMID 15996891, 16303314]; CDC7 [PMID 15996891, 16303314]; CDK1 [PMID 8978681, 9228007, 9445477, 9690513, 9722592, 10377409 and 1346 more]; CDK2 [PMID 15996891, 16303314, 22322096, 23749302, 24670654, 24719451 and 2 more]; CDK3 [PMID 15996891, 16303314]; CDK4 [PMID 15996891, 16303314]; CDK5 [PMID 15996891, 16303314]; CDK6 [PMID 15996891, 16303314].
AKT1 has its phosphorylation controlled by CDK7 [PMID 15996891, 16303314]; CDK8 [PMID 15996891, 16303314]; CDK9 [PMID 15996891, 16303314]; CHUK [PMID 15996891, 16303314]; CSK [PMID 15996891, 16303314]; CSNK1A1 [PMID 15996891, 16303314]; CSNK1D [PMID 15996891, 16303314]; CSNK1E [PMID 15996891, 16303314]; CSNK1G1 [PMID 15996891, 16303314]; CSNK1G2 [PMID 15996891, 16303314]; CSNK1G3 [PMID 15996891, 16303314]; EGFR [PMID 15996891, 16303314]; FGFR1 [PMID 15996891, 16303314]; FGFR2 [PMID 15996891, 16303314]; FGFR3 [PMID 15996891, 16303314]; FGFR4 [PMID 15996891, 16303314]; FLT1 [PMID 15996891, 16303314]; FLT4 [PMID 15996891, 16303314]; FYN [PMID 15996891, 16303314]; GFRA1 [PMID 15996891, 16303314]; GRK2 [PMID 15996891, 16303314]; GRK3 [PMID 15996891, 16303314]; GRK4 [PMID 15996891, 16303314]; GRK5 [PMID 15996891, 16303314]; GRK6 [PMID 15996891, 16303314].
AKT1 has its phosphorylation controlled by GRK7 [PMID 15996891, 16303314]; GSK3A [PMID 15996891, 16303314, 22322096, 23142783]; GSK3B [PMID 15996891, 16303314]; IGF1R [PMID 15996891, 16303314]; IKBKB [PMID 15996891, 16303314]; IKBKE [PMID 8978681, 9228007, 9445477, 9690513, 9722592, 10377409 and 1346 more]; IKBKG [PMID 15996891, 16303314]; INSR [PMID 8524413, 8617294, 8978681, 9065430, 9108028, 9109420 and 14 more]; IRAK1 [PMID 15996891, 16303314]; IRAK2 [PMID 15996891, 16303314]; IRAK4 [PMID 15996891, 16303314]; ITK [PMID 15996891, 16303314]; JAK1 [PMID 8524413, 8617294, 8978681, 9065430, 9108028, 9109420 and 14 more]; JAK2 [PMID 15996891, 16303314]; JAK3 [PMID 8524413, 8617294, 8978681, 9065430, 9108028, 9109420 and 14 more]; KDR [PMID 15996891, 16303314]; KIT [PMID 15996891, 16303314]; LCK [PMID 8524413, 8617294, 8978681, 9065430, 9108028, 9109420 and 14 more]; LTK [PMID 15996891, 16303314]; MAP2K1 [PMID 15996891, 16303314]; MAP2K2 [PMID 15996891, 16303314]; MAP2K3 [PMID 15996891, 16303314]; MAP2K4 [PMID 15996891, 16303314]; MAP2K5 [PMID 15996891, 16303314]; MAP2K6 [PMID 15996891, 16303314].
AKT1 has its phosphorylation controlled by MAP2K7 [PMID 15996891, 16303314]; MAP3K1 [PMID 15996891, 16303314]; MAP3K10 [PMID 15996891, 16303314]; MAP3K11 [PMID 15996891, 16303314]; MAP3K12 [PMID 15996891, 16303314]; MAP3K13 [PMID 15996891, 16303314]; MAP3K14 [PMID 15996891, 16303314]; MAP3K2 [PMID 15996891, 16303314]; MAP3K21 [PMID 15996891, 16303314]; MAP3K3 [PMID 15996891, 16303314]; MAP3K5 [PMID 15996891, 16303314]; MAP3K7 [PMID 15996891, 16303314]; MAP3K8 [PMID 15996891, 16303314]; MAP3K9 [PMID 15996891, 16303314]; MAP4K2 [PMID 15996891, 16303314]; MAP4K3 [PMID 15996891, 16303314]; MAPK1 [PMID 15996891, 16303314]; MAPK10 [PMID 15996891, 16303314]; MAPK11 [PMID 15996891, 16303314]; MAPK12 [PMID 15996891, 16303314]; MAPK13 [PMID 15996891, 16303314]; MAPK14 [PMID 15996891, 16303314]; MAPK3 [PMID 15996891, 16303314]; MAPK7 [PMID 15996891, 16303314]; MAPK8 [PMID 15996891, 16303314].
AKT1 has its phosphorylation controlled by MAPK9 [PMID 15996891, 16303314]; MAPKAPK2 [PMID 8978681, 9228007, 9445477, 9690513, 9722592, 10377409 and 1247 more]; MAPKAPK3 [PMID 15996891, 16303314]; MAPKAPK5 [PMID 15996891, 16303314]; MET [PMID 15996891, 16303314]; MKNK1 [PMID 15996891, 16303314]; MNAT1 [PMID 15996891, 16303314]; MOS [PMID 15996891, 16303314]; NGFR [PMID 15996891, 16303314]; NLK [PMID 15996891, 16303314]; NTRK1 [PMID 15996891, 16303314]; PAK1 [PMID 15996891, 16303314]; PAK2 [PMID 15996891, 16303314]; PAK4 [PMID 15996891, 16303314]; PAK5 [PMID 15996891, 16303314]; PAK6 [PMID 15996891, 16303314]; PDGFRA [PMID 15996891, 16303314]; PDGFRB [PMID 14657000, 15996891, 16303314, 16527273]; PLK1 [PMID 15996891, 16303314]; PLK3 [PMID 15996891, 16303314]; PRKAA1 [PMID 15996891, 16303314]; PRKAA2 [PMID 15996891, 16303314]; PRKAB1 [PMID 15996891, 16303314]; PRKAB2 [PMID 15996891, 16303314]; PRKACA [PMID 15996891, 16303314].
AKT1 has its phosphorylation controlled by PRKACB [PMID 15996891, 16303314]; PRKACG [PMID 15996891, 16303314]; PRKAG1 [PMID 15996891, 16303314]; PRKAG2 [PMID 15996891, 16303314]; PRKAG3 [PMID 15996891, 16303314]; PRKAR1A [PMID 15996891, 16303314]; PRKAR1B [PMID 15996891, 16303314]; PRKAR2A [PMID 15996891, 16303314]; PRKAR2B [PMID 15996891, 16303314]; PRKCA [PMID 8978681, 9228007, 9445477, 9690513, 9722592, 10377409 and 1346 more]; PRKCB [PMID 8978681, 9228007, 9445477, 9690513, 9722592, 10377409 and 1346 more]; PRKCD [PMID 15996891, 16303314]; PRKCE [PMID 15996891, 16303314]; PRKCG [PMID 15996891, 16303314]; PRKCH [PMID 15996891, 16303314]; PRKCI [PMID 15996891, 16303314]; PRKCQ [PMID 15996891, 16303314]; PRKCZ [PMID 11748077, 15884057, 15996891, 16303314]; PRKG1 [PMID 15996891, 16303314]; PRKG2 [PMID 15996891, 16303314]; PTK2 [PMID 8978681, 9228007, 9445477, 9690513, 9722592, 10377409 and 1247 more]; PTK2B [PMID 15996891, 16303314]; RAF1 [PMID 15996891, 16303314]; RIPK1 [PMID 15996891, 16303314]; RIPK2 [PMID 15996891, 16303314].
AKT1 has its phosphorylation controlled by RIPK3 [PMID 15996891, 16303314]; RPS6KA1 [PMID 15996891, 16303314]; RPS6KA2 [PMID 15996891, 16303314]; RPS6KA3 [PMID 15996891, 16303314]; RPS6KA6 [PMID 15996891, 16303314]; RPS6KB1 [PMID 15996891, 16303314]; RPS6KB2 [PMID 15996891, 16303314]; RYK [PMID 15996891, 16303314]; SRC [PMID 9094314, 9637919, 10376602, 11029403, 11044445, 11425855 and 9 more]; SYK [PMID 15996891, 16303314]; TEC [PMID 15996891, 16303314]; TGFBR1 [PMID 15996891, 16303314]; TGFBR2 [PMID 15996891, 16303314]; TYK2 [PMID 15996891, 16303314]; WEE1 [PMID 15996891, 16303314]; ZAP70 [PMID 15996891, 16303314].
AKT1 has its state changed by ACVR1 [PMID 13678960, 15996891, 16303314]; ACVR1B [PMID 13678960, 15996891, 16303314]; ACVR2A [PMID 13678960, 15996891, 16303314]; ACVR2B [PMID 13678960, 15996891, 16303314]; ACVRL1 [PMID 13678960, 15996891, 16303314]; ALK [PMID 1374684, 1381348, 2466336, 2833705, 7543144, 7624799 and 118 more]; AMHR2 [PMID 13678960, 15996891, 16303314]; ARAF [PMID 13678960, 15996891, 16303314]; BMPR1A [PMID 13678960, 15996891, 16303314]; BMPR1B [PMID 13678960, 15996891, 16303314]; BMPR2 [PMID 13678960, 15996891, 16303314]; BRAF [PMID 13678960, 15996891, 16303314]; BTK [PMID 13678960, 15996891, 16303314]; CAMK2A [PMID 13678960, 15996891, 16303314]; CAMK2B [PMID 13678960, 15996891, 16303314]; CAMK2D [PMID 13678960, 15996891, 16303314]; CAMK2G [PMID 13678960, 15996891, 16303314]; CCNH [PMID 13678960, 15996891, 16303314]; CDC7 [PMID 13678960, 15996891, 16303314]; CDK1 [PMID 8978681, 9228007, 9445477, 9690513, 9722592, 10377409 and 1348 more]; CDK2 [PMID 13678960, 15996891, 16303314, 22322096, 23749302, 24670654 and 4 more]; CDK3 [PMID 13678960, 15996891, 16303314]; CDK4 [PMID 13678960, 15996891, 16303314]; CDK5 [PMID 13678960, 15996891, 16303314]; CDK6 [PMID 13678960, 15996891, 16303314].
AKT1 has its state changed by CDK7 [PMID 13678960, 15996891, 16303314]; CDK8 [PMID 13678960, 15996891, 16303314]; CDK9 [PMID 13678960, 15996891, 16303314]; CHUK [PMID 13678960, 15996891, 16303314]; CSK [PMID 13678960, 15996891, 16303314]; CSNK1A1 [PMID 13678960, 15996891, 16303314]; CSNK1D [PMID 13678960, 15996891, 16303314]; CSNK1E [PMID 13678960, 15996891, 16303314]; CSNK1G1 [PMID 13678960, 15996891, 16303314]; CSNK1G2 [PMID 13678960, 15996891, 16303314]; CSNK1G3 [PMID 13678960, 15996891, 16303314]; EGFR [PMID 1374684, 1381348, 2466336, 2833705, 7543144, 7624799 and 120 more]; FGFR1 [PMID 1374684, 1381348, 2466336, 2833705, 7543144, 7624799 and 118 more]; FGFR2 [PMID 1374684, 1381348, 2466336, 2833705, 7543144, 7624799 and 119 more]; FGFR3 [PMID 1374684, 1381348, 2466336, 2833705, 7543144, 7624799 and 118 more]; FGFR4 [PMID 1374684, 1381348, 2466336, 2833705, 7543144, 7624799 and 118 more]; FLT1 [PMID 13678960, 15996891, 16303314]; FLT4 [PMID 13678960, 15996891, 16303314]; FYN [PMID 1374684, 1381348, 2466336, 2833705, 7543144, 7624799 and 118 more]; GFRA1 [PMID 13678960, 15996891, 16303314]; GRK2 [PMID 13678960, 15996891, 16236484, 16303314]; GRK3 [PMID 13678960, 15996891, 16303314]; GRK4 [PMID 13678960, 15996891, 16303314]; GRK5 [PMID 13678960, 15996891, 16303314]; GRK6 [PMID 13678960, 15996891, 16303314].
AKT1 has its state changed by GRK7 [PMID 13678960, 15996891, 16303314]; GSK3A [PMID 13678960, 15996891, 16303314, 22322096, 23142783]; GSK3B [PMID 13678960, 15996891, 16303314]; IGF1R [PMID 13678960, 15996891, 16303314, 19946718]; IKBKB [PMID 13678960, 15996891, 16303314]; IKBKE [PMID 8978681, 9228007, 9445477, 9690513, 9722592, 10377409 and 1347 more]; IKBKG [PMID 13678960, 15996891, 16303314, 30296409]; INSR [PMID 8524413, 8617294, 8978681, 9065430, 9108028, 9109420 and 15 more]; IRAK1 [PMID 1374684, 1381348, 2466336, 2833705, 7543144, 7624799 and 118 more]; IRAK2 [PMID 13678960, 15996891, 16303314]; IRAK4 [PMID 1374684, 1381348, 2466336, 2833705, 7543144, 7624799 and 118 more]; ITK [PMID 13678960, 15996891, 16303314]; JAK1 [PMID 1652056, 7637810, 7982920, 8052307, 8524413, 8617294 and 66 more]; JAK2 [PMID 1374684, 1381348, 2466336, 2833705, 7543144, 7624799 and 118 more]; JAK3 [PMID 1652056, 7637810, 7982920, 8052307, 8524413, 8617294 and 66 more]; KIT [PMID 1374684, 1381348, 2466336, 2833705, 7543144, 7624799 and 118 more]; LCK [PMID 1374684, 1381348, 1652056, 2466336, 2833705, 7543144 and 186 more]; LTK [PMID 13678960, 15996891, 16303314]; MAP2K1 [PMID 13678960, 15996891, 16303314]; MAP2K2 [PMID 13678960, 15996891, 16303314]; MAP2K3 [PMID 13678960, 15996891, 16303314]; MAP2K4 [PMID 13678960, 15996891, 16303314]; MAP2K5 [PMID 13678960, 15996891, 16303314]; MAP2K6 [PMID 13678960, 15996891, 16303314]; MAP2K7 [PMID 13678960, 15996891, 16303314].
AKT1 has its state changed by MAP3K1 [PMID 13678960, 15996891, 16303314]; MAP3K10 [PMID 13678960, 15996891, 16303314]; MAP3K11 [PMID 13678960, 15996891, 16303314]; MAP3K12 [PMID 13678960, 15996891, 16303314]; MAP3K13 [PMID 13678960, 15996891, 16303314]; MAP3K14 [PMID 13678960, 15996891, 16303314]; MAP3K2 [PMID 13678960, 15996891, 16303314]; MAP3K21 [PMID 13678960, 15996891, 16303314]; MAP3K3 [PMID 13678960, 15996891, 16303314]; MAP3K5 [PMID 13678960, 15996891, 16303314]; MAP3K7 [PMID 13678960, 15996891, 16303314]; MAP3K8 [PMID 13678960, 15996891, 16303314]; MAP3K9 [PMID 13678960, 15996891, 16303314]; MAP4K2 [PMID 13678960, 15996891, 16303314]; MAP4K3 [PMID 13678960, 15996891, 16303314]; MAPK1 [PMID 13678960, 15996891, 16303314]; MAPK10 [PMID 13678960, 15996891, 16303314]; MAPK3 [PMID 13678960, 15996891, 16303314]; MAPK7 [PMID 13678960, 15996891, 16303314]; MAPK8 [PMID 13678960, 15996891, 16303314, 20534739, 23255093]; MAPK9 [PMID 13678960, 15996891, 16303314]; MAPKAPK5 [PMID 13678960, 15996891, 16303314]; MET [PMID 1374684, 1381348, 2466336, 2833705, 7543144, 7624799 and 119 more]; MKNK1 [PMID 13678960, 15996891, 16303314]; MNAT1 [PMID 13678960, 15996891, 16303314].
AKT1 has its state changed by MOS [PMID 13678960, 15996891, 16303314]; NGFR [PMID 13678960, 15996891, 16303314]; NLK [PMID 13678960, 15996891, 16303314]; NTRK1 [PMID 13678960, 15996891, 16303314]; PAK1 [PMID 13678960, 15996891, 16303314]; PAK2 [PMID 13678960, 15996891, 16303314]; PAK4 [PMID 13678960, 15996891, 16303314]; PAK5 [PMID 13678960, 15996891, 16303314]; PAK6 [PMID 13678960, 15996891, 16303314]; PDGFRA [PMID 1374684, 1381348, 2466336, 2833705, 7543144, 7624799 and 118 more]; PDGFRB [PMID 1374684, 1381348, 1652056, 2466336, 2833705, 7543144 and 188 more]; PLK1 [PMID 13678960, 15996891, 16303314]; PLK3 [PMID 13678960, 15996891, 16303314]; PRKAA1 [PMID 13678960, 15996891, 16303314]; PRKAA2 [PMID 13678960, 15996891, 16303314]; PRKAB1 [PMID 13678960, 15996891, 16303314]; PRKAB2 [PMID 13678960, 15996891, 16303314]; PRKACA [PMID 13678960, 15996891, 16303314]; PRKACB [PMID 13678960, 15996891, 16303314]; PRKACG [PMID 13678960, 15996891, 16303314]; PRKAG1 [PMID 13678960, 15996891, 16303314]; PRKAG2 [PMID 13678960, 15996891, 16303314]; PRKAG3 [PMID 13678960, 15996891, 16303314]; PRKAR1A [PMID 13678960, 15996891, 16303314]; PRKAR1B [PMID 13678960, 15996891, 16303314].
AKT1 has its state changed by PRKAR2A [PMID 13678960, 15996891, 16303314]; PRKAR2B [PMID 13678960, 15996891, 16303314]; PRKG1 [PMID 13678960, 15996891, 16303314]; PRKG2 [PMID 13678960, 15996891, 16303314]; PTK2 [PMID 8978681, 9228007, 9445477, 9690513, 9722592, 10377409 and 1250 more]; PTK2B [PMID 13678960, 15996891, 16168102, 16303314]; RIPK1 [PMID 13678960, 15996891, 16303314]; RIPK2 [PMID 13678960, 15996891, 16303314]; RIPK3 [PMID 13678960, 15996891, 16303314]; RPS6KA1 [PMID 13678960, 15996891, 16303314]; RPS6KA2 [PMID 13678960, 15996891, 16303314]; RPS6KA3 [PMID 13678960, 15996891, 16303314]; RPS6KA6 [PMID 13678960, 15996891, 16303314]; RPS6KB1 [PMID 13678960, 15996891, 16303314]; RPS6KB2 [PMID 13678960, 15996891, 16303314]; RYK [PMID 13678960, 15996891, 16303314]; SRC [PMID 1374684, 1381348, 1652056, 2466336, 2833705, 7543144 and 192 more]; SYK [PMID 1374684, 1381348, 2466336, 2833705, 7543144, 7624799 and 118 more]; TEC [PMID 13678960, 15996891, 16303314]; TGFBR1 [PMID 13678960, 15996891, 16303314]; TGFBR2 [PMID 13678960, 15996891, 16303314]; TYK2 [PMID 13678960, 15996891, 16303314]; WEE1 [PMID 13678960, 15996891, 16303314]; ZAP70 [PMID 13678960, 15996891, 16303314].